Brain‐derived neurotrophic factor (BDNF)/tropomyosin kinase receptor B (TrkB) pathway
iPlasticity: Induced juvenile‐like plasticity in the adult brain as a mechanism of antidepressants. Juzoh Umemori, et al. Psychiatry Clin Neurosci. 2018 Sep;72(9):633-653. PMC6174980, F4

Brain‐derived neurotrophic factor (BDNF)/tropomyosin kinase receptor B (TrkB) pathway. BDNF is synthesized as a precursor protein (pro‐BDNF) that is proteolytically processed into mature BDNF by intracellular proteases and/or extracellular proteases., , Synthesis, release, and action of BDNF are regulated by neuronal activity. BDNF mRNA increases after neuron depolarization and BDNF levels are mediated by calcium‐calmodulin‐dependent protein kinases (CaMK). TrkB is a tyrosine kinase membrane protein highly expressed in both presynaptic axons and postsynaptic densities., , TrkB activation promotes spine formation, neuronal survival, and long‐term potentiation., , , , TrkB consists of the following three main domains: an extracellular domain where the ligand (usually BDNF) binds, a transmembrane domain, and a cytosolic domain, which contains the catalytic sites that are responsible for a transphosphorylation reaction. Binding of BDNF to the recognition site increases its affinity for the TrkB monomer, stabilizing to form a TrkB dimer. This dimerization activates the catalytic sites, and each TrkB phosphorylates the other on specific tyrosine residues (Y706). Secondary messenger molecules (such as sarc homology containing [Shc] and phospholipase C gamma [PLCγ]) bind to the phospho‐tyrosines in positions 515 (Y515) and 816 (Y816) and activate the Ras/Erk and PIP3/Ca+2 dependent pathways, respectively. The latter pathway leads to activation of protein kinase C (PKC) and eventually to the phosphorylation of cyclic AMP response element binding protein (CREB). CREB in turn induces gene expression involved in neuroplasticity., , , , , , Neuronal activation and high‐frequency stimulation facilitate the localization of TrkB from intracellular pools to the cell surface, requiring a Ca+2 influx. Akt, cellular homolog of murine thymoma virus akt8 oncogene; CBP, CREB‐binding protein; ERK, extracellular signal‐regulated kinase; P, phosphorylation.
